Slc23a2 (MGI:MGI:1859682)
Organism: Mus musculus
Type: Gene Ontology causal activity model

Annotated activities:
- Slc23a2 has L-ascorbate:sodium symporter activity [mutant phenotype: PMID 11984597]